Organism: Mus musculus
Source: PhosphoSitePlus regulatory sites

Modified sites with a known effect (1):
- K635 acetylation: LPKTRSGkVMRRLLR | domain AMP-binding_C | function: enzymatic activity, inhibited | PMID 16790548

Protein: Acss1 (acyl-CoA synthetase short-chain family member 1)
Protein type: Carbohydrate Metabolism - glycolysis and gluconeogenesis; Carbohydrate Metabolism - propanoate; Carbohydrate Metabolism - pyruvate; EC 6.2.1.1; Ligase; Mitochondrial
UniProt: Q99NB1
